Ortholog: 5-hydroxyisourate hydrolase
KEGG ortholog K07127
Symbol: uraH, pucM, hiuH
EC: 3.5.2.17

## Reactions catalysed
5-Hydroxyisourate + H2O <=> 5-Hydroxy-2-oxo-4-ureido-2,5-dihydro-1H-imidazole-5-carboxylate (R06601)

## Pathways
Purine metabolism (map00230)
Metabolic pathways (map01100)
Microbial metabolism in diverse environments (map01120)
Two-component system (map02020)

## Modules
Purine degradation, xanthine => urea (M00546)

## Functional classification
KEGG Orthology (KO) > Brite Hierarchies > Protein families: signaling and cellular processes > Transporters
Enzymes > 3. Hydrolases > 3.5  Acting on carbon-nitrogen bonds, other than peptide bonds > 3.5.2  In cyclic amides > 3.5.2.17  hydroxyisourate hydrolase
Transporters > Other transporters > Others

## Genes in model organisms
Mus musculus (house mouse): Urah
Drosophila melanogaster (fruit fly): CG30016
Caenorhabditis elegans (nematode): R09H10.3, ZK697.8
Escherichia coli K-12 MG1655: hiuH
Bacillus subtilis subsp. subtilis 168: pucM
Rattus norvegicus (rat): Urah
Danio rerio (zebrafish): urahb, uraha
Schizosaccharomyces pombe (fission yeast): SPOM_SPCC285.04
Pseudomonas aeruginosa PAO1: PA1518

## Cross-references
COG: COG2351
GO: 0033971
TC: 9.B.35.1.2 9.B.35.2

## References
Jung DK et al. Structural and functional analysis of PucM, a hydrolase in the ureide pathway and a member of the transthyretin-related protein family. Proc Natl Acad Sci U S A 103:9790-5 (2006) doi:10.1073/pnas.0600523103
Ramazzina I et al. Completing the uric acid degradation pathway through phylogenetic comparison of whole genomes. Nat Chem Biol 2:144-8 (2006) doi:10.1038/nchembio768
